Reaction: ATP:D-glucuronate 1-phosphotransferase
KEGG reaction R01476

Equation
ATP + D-Glucuronate <=> ADP + D-Glucuronate 1-phosphate

Compounds
- ATP (C00002, C10H16N5O13P3)
- ADP (C00008, C10H15N5O10P2)
- D-Glucuronate (C00191, C6H10O7)
- D-Glucuronate 1-phosphate (C05385, C6H11O10P)

Substrate-product pairs
- ATP / ADP (RC00002)
- D-Glucuronate / D-Glucuronate 1-phosphate (RC00078)

Pathways
- Pentose and glucuronate interconversions (map00040)
- Ascorbate and aldarate metabolism (map00053)
- Amino sugar and nucleotide sugar metabolism (map00520)
- Metabolic pathways (map01100)
- Microbial metabolism in diverse environments (map01120)
- Biosynthesis of nucleotide sugars (map01250)

Modules
- UDP-GlcA biosynthesis, myo-inositol => GlcA => UDP-GlcA (M00994)

Enzymes
- glucuronokinase (EC 2.7.1.43)

Orthologs
- glucuronokinase (GLCAK, K16190): Arabidopsis GLCAK, AT5G14470

Cross-references
- RHEA: 17008
